il17a/f3 (ZFIN:ZDB-GENE-041001-192)
Organism: Danio rerio
Type: Gene Ontology causal activity model

Annotated activities:
- il17a/f3 acts causally upstream of or within cellular response to lipopolysaccharide [direct assay: PMID 16677828]